Organism: Homo sapiens
Source: HPMR, functional category of intercellular communication
Parent category: receptor

Members (14):
ASGR1, ASGR2, CD207, CLEC10A, CLEC12A, CLEC1B, CLEC2D, CLEC4M, CLEC5A, COLEC12, FCER2, FOLR1, KLRB1, KLRF1

Category: c lectinn containing scavenger scavenger